2-hydroxyestrone
Homo sapiens, Comparative Toxicogenomics Database, MeSH C024980

2-hydroxyestrone results in decreased expression of protein:
- FSHB, LHB (PMID 6401747)

2-hydroxyestrone binds to protein:
- ESR1 (PMID 16728493)

Interactions in context:
- 2-hydroxyestrone binds to and results in increased activity of ESR1 protein (PMID 17713618)
- 2-hydroxyestrone binds to and results in increased activity of ESR2 protein (PMID 17713618)
- UGT1A1 protein results in increased glucuronidation of 2-hydroxyestrone (PMID 15117964)
- UGT1A10 protein results in increased glucuronidation of 2-hydroxyestrone (PMID 15117964)
- UGT1A3 protein results in increased glucuronidation of 2-hydroxyestrone (PMID 15117964)
- UGT1A7 protein results in increased glucuronidation of 2-hydroxyestrone (PMID 15117964)
- UGT1A8 protein results in increased glucuronidation of 2-hydroxyestrone (PMID 15117964)
- UGT1A9 protein results in increased glucuronidation of 2-hydroxyestrone (PMID 15117964)
- UGT2B15 protein results in increased metabolism of 2-hydroxyestrone (PMID 7835232)
